Relations of Homo sapiens AKR7A2P1 in Comparative Toxicogenomics Database, through Pathway Commons

AKR7A2P1 is affected by 17beta-estradiol [PMID 31614463]; Arsenic [PMID 25304211]; Resveratrol [PMID 23557933]; benzo[a]pyrene [PMID 27901495].